Gluconeogenesis in Shewanella sp. (strain ANA-3)

Class: Carbohydrate biosynthesis

Member: Fructose-1,6-bisphosphatase class 1, gene fbp (Shewana3_0648), UniProt A0KSW7, EC 3.1.3.11
  beta-D-fructose 1,6-bisphosphate + H2O = beta-D-fructose 6-phosphate + phosphate [RHEA:11064]
  Cofactors: Mg(2+)
  Location: Cytoplasm
  Evidence for the pathway: by sequence model
Member: Phosphoenolpyruvate carboxykinase (ATP), gene pckA (Shewana3_0147), UniProt A0KRH2, EC 4.1.1.49
  oxaloacetate + ATP = phosphoenolpyruvate + ADP + CO2 [RHEA:18617]
  Cofactors: Mn(2+)
  Location: Cytoplasm
  Evidence for the pathway: by sequence model
Member: Glucose-6-phosphate isomerase, gene pgi (Shewana3_3148), UniProt A0L003, EC 5.3.1.9
  alpha-D-glucose 6-phosphate = beta-D-fructose 6-phosphate [RHEA:11816]
  Location: Cytoplasm
  Evidence for the pathway: by sequence model
Member: Triosephosphate isomerase, gene tpiA (Shewana3_1026), UniProt A0KTZ2, EC 5.3.1.1
  D-glyceraldehyde 3-phosphate = dihydroxyacetone phosphate [RHEA:18585]
  Location: Cytoplasm
  Function: Involved in the gluconeogenesis. Catalyzes stereospecifically the conversion of dihydroxyacetone phosphate (DHAP) to D-glyceraldehyde-3-phosphate (G3P).
  Evidence for the pathway: by sequence model
